# CDK4-CCND1 complex

Organism: Homo sapiens

## Subunits
G1/S-specific cyclin-D1 (CCND1, UniProt P24385). Regulatory component of the cyclin D1-CDK4 (DC) complex that phosphorylates and inhibits members of the retinoblastoma (RB) protein family including RB1 and regulates the cell-cycle during G(1)/S transition. Phosphorylation of RB1 allows dissociation of the transcription factor E2F from the RB/E2F complex and the subsequent transcription of E2F target genes which are responsible for the progression through the G(1) phase. Hypophosphorylates RB1 in early G(1) phase. Cyclin D-CDK4 complexes are major integrators of various mitogenenic and antimitogenic signals. Also substrate for SMAD3, phosphorylating SMAD3 in a cell-cycle-dependent manner and repressing its transcriptional activity. Component of the ternary complex, cyclin D1/CDK4/CDKN1B, required for nuclear translocation and activity of the cyclin D-CDK4 complex. Exhibits transcriptional corepressor activity with INSM1 on the NEUROD1 and INS promoters in a cell cycle-independent manner.
Cyclin-dependent kinase 4 (CDK4, UniProt P11802), EC 2.7.11.22. Ser/Thr-kinase component of cyclin D-CDK4 (DC) complexes that phosphorylate and inhibit members of the retinoblastoma (RB) protein family including RB1 and regulate the cell-cycle during G(1)/S transition. Phosphorylation of RB1 allows dissociation of the transcription factor E2F from the RB/E2F complexes and the subsequent transcription of E2F target genes which are responsible for the progression through the G(1) phase. Hypophosphorylates RB1 in early G(1) phase. Cyclin D-CDK4 complexes are major integrators of various mitogenenic and antimitogenic signals. Also phosphorylates SMAD3 in a cell-cycle-dependent manner and represses its transcriptional activity. Component of the ternary complex, cyclin D/CDK4/CDKN1B, required for nuclear translocation and activity of the cyclin D-CDK4 complex.